STX4: innate immunity interactions
Curated in InnateDB. Organism: Homo sapiens.

Complex of 5 interactors (physical association). anti bait coimmunoprecipitation, blood platelet, PMID 25244094
NAPA interacts with STX4 (physical association). pull down, T cell, embryonic kidney cell line, PMID 16189514; affinity chromatography technology, PMID 16189514